TBK1 (TANK-binding kinase 1)
Signalling relations curated in SPIKE. Organism: Homo sapiens.

Member of: NAP1-IKBKE-TBK1 (complex); TANK-IKBKE-TBK1 (complex); Viral dsRNA:TLR3:TRIF:TBK1 Complex (complex)
Upstream: MIR221 inhibits (-) TBK1. Real-Time RT-PCR [Pineau 2010, PMID 20018759]
Upstream: TICAM1 activates (+) TBK1 by physical interaction [Kawai 2006, PMID 16410796]
Upstream: MAVS activates (+) TBK1 by physical interaction [Zhong 2006, PMID 16753195]
Upstream: AZI2 activates (+) TBK1 by physical interaction [Fujita 2003, PMID 14560022]
Upstream: TNFAIP3 inhibits (-) TBK1 by physical interaction [Chau 2008, PMID 18353649]
Downstream: TBK1 activates (+) IRF7 by phosphorylation [Civas 2006, PMID 16380379]
Downstream: TBK1 activates (+) IRF3 by phosphorylation [Civas 2006, PMID 16380379]
Downstream: TBK1 activates (+) IKBKB by phosphorylation [Fujita 2003, PMID 14560022]
Downstream: TBK1 activates (+) CHUK by phosphorylation [Tojima 2000, PMID 10783893]
Downstream: TBK1 activates (+) RELA by phosphorylation [Fujita 2003, PMID 14560022]
Interacts with: GAPDH (Y2H) [PMID 14743216, 17145710]; RPL11 (IP) [PMID 14743216]; CALM3 (IP) [PMID 14743216]; CDC37 (Y2H) [PMID 14743216, 17145710]; AZI2 (Y2H) [PMID 14560022, 14743216, 17145710]; HSPA9 (Y2H) [PMID 14743216, 17145710]; CYLD (IP) [PMID 18636086]; HSPA5 (Y2H) [PMID 14743216, 17145710]; XIAP (Y2H) [PMID 16887178, 17145710]; TBK1 [PMID 14743216]; TBK1 [PMID 14743216]; TANK (IP) [PMID 10581243, 14743216, 16189514]; TUBB [PMID 14743216]; RPS18 (Y2H) [PMID 14743216, 17145710]; OPTN (IP) [PMID 18307994]; UBC (IP) [PMID 18636086]; ATG13 (IP) [PMID 20562859]; LGALS3BP (Y2H) [PMID 14743216, 17145710]; NONO (Y2H) [PMID 14743216, 17145710]; TUBB4A (IP) [PMID 14743216]; CCT6A (Y2H) [PMID 14743216, 17145710]; RPL7 (Y2H) [PMID 14743216, 17145710]; PCYT1A [PMID 14743216]; IKBKG (Y2H) [PMID 14743216, 17145710]; HNRNPM [PMID 14743216]
Interacts with: ATG101 (IP) [PMID 20562859]; ATP5F1A (Y2H) [PMID 14743216, 17145710]; IRF3 [PMID 17599067]; RPS5 (Y2H) [PMID 14743216, 17145710]; HSP90AB1 (Y2H) [PMID 14743216, 17145710]; ATP5PF [PMID 14743216]; CCT4 (Y2H) [PMID 14743216, 17145710]; CCT5 (Y2H) [PMID 14743216, 17145710]; RUVBL2 (Y2H) [PMID 14743216, 17145710]; CCT2 (Y2H) [PMID 14743216, 17145710]; HSP90AA1 (Y2H) [PMID 14743216, 17145710]; CCT3 (Y2H) [PMID 14743216, 17145710]; HSPA8 (Y2H) [PMID 14743216, 17145710]; RUVBL1 (Y2H) [PMID 14743216, 17145710]; RPS8 (Y2H) [PMID 14743216, 17145710]; TAB3 [PMID 14743216]; LDHB (Y2H) [PMID 14743216, 17145710]; CCT7 (Y2H) [PMID 14743216, 17145710]; NCK1 (IP) [PMID 16189514]; RPL13 (Y2H) [PMID 14743216, 17145710]; TCP1 (Y2H) [PMID 14743216, 17145710]; CCT8 (Y2H) [PMID 14743216, 17145710]; TRAF2 (Y2H) [PMID 14743216, 17145710]; DDX3X [PMID 18583960]; TUBA3C (Y2H) [PMID 14743216, 17145710]
Interacts with: SNAP91 [PMID 14743216]; SFPQ (Y2H) [PMID 14743216, 17145710]; TBKBP1 (Y2H) [PMID 14743216, 17145710]; IRF7 (Y2H) [PMID 17599067]; HSPA1A (Y2H) [PMID 14743216, 17145710]; IKBKE [PMID 17599067]